Organism: Brachyspira hyodysenteriae (strain ATCC 49526 / WA1)

Member: Formate--tetrahydrofolate ligase, gene fhs (BHWA1_02387), UniProt C0QX38, EC 6.3.4.3
  (6S)-5,6,7,8-tetrahydrofolate + formate + ATP = (6R)-10-formyltetrahydrofolate + ADP + phosphate [RHEA:20221]
  Evidence for the pathway: by sequence model
Member: Bifunctional protein FolD, gene folD (BHWA1_01765), UniProt C0R292, EC 1.5.1.5, 3.5.4.9
  (6R)-5,10-methylene-5,6,7,8-tetrahydrofolate + NADP(+) = (6R)-5,10-methenyltetrahydrofolate + NADPH [RHEA:22812]
  (6R)-5,10-methenyltetrahydrofolate + H2O = (6R)-10-formyltetrahydrofolate + H(+) [RHEA:23700]
  Evidence for the pathway: by sequence model

Pathway: tetrahydrofolate interconversion (one-carbon metabolism) in Brachyspira hyodysenteriae (strain ATCC 49526 / WA1).
